Organism: Oryza sativa

Steps (the source gives no order; links and order are inferred where one step's product is used by another):

1. IAA transport from cytosol to endoplasmic reticulum lumen: PIN5 mediated
IAA [cytosol] => IAA [endoplasmic reticulum lumen]
Catalysed by: PIN5 homolog auxin transporter [endoplasmic reticulum membrane], auxin transmembrane transporter activity
Where:
  IAA = indole-3-acetic acid
  PIN5 homolog auxin transporter = any of PIN5 homolog (OS11G0122800)
References, PMID: 23437008, 19506555
Leads to: step 2, step 3, step 4, step 5

2. IAA transport from endoplasmic reticulum lumen to cytosol: PIN6 mediated
IAA [endoplasmic reticulum lumen] => IAA [cytosol]
Catalysed by: PIN6 homolog auxin transporter [endoplasmic reticulum membrane], auxin transmembrane transporter activity
Where:
  PIN6 homolog auxin transporter = any of PIN6 homolog
References, PMID: 23551385, 23437008

3. IAA transport from endoplasmic reticulum lumen to cytosol: PIN8 mediated
IAA [endoplasmic reticulum lumen] => IAA [cytosol]
Catalysed by: PIN8 homolog auxin transporter [endoplasmic reticulum membrane], auxin transmembrane transporter activity
Negative regulators: PIN5 homolog auxin transporter [endoplasmic reticulum membrane]
PIN5 is known to downregulate or inhibit the export of PIN8 mediated export of auxin from endoplasmic reticulum lumen to cytosol.
The event was created based on the known information about Arabidopsis PIN8
Where:
  PIN8 homolog auxin transporter = any of PIN8 homolog
References, PMID: 22760640, 23437008

4. IAA transport from endoplasmic reticulum lumen to nucleoplasm: PIN6 mediated
IAA [endoplasmic reticulum lumen] => IAA [nucleoplasm]
Catalysed by: PIN6 homolog auxin transporter [nuclear envelope], transmembrane transporter activity
The event was curated using the known information about Arabidopsis PIN6
References, PMID: 23551385, 23437008

5. PIN LIKES mediated auxin transport from endoplasmic reticulum to cytosol
IAA [endoplasmic reticulum lumen] => IAA [cytosol]
Catalysed by: PILS homolog auxin transporter [endoplasmic reticulum membrane], auxin transmembrane transporter activity
The PIN-LIKES (PILS) are known to be involved in regulating the intracellular auxin homeostasis, accumulation and regulating nuclear auxin signaling. They are located in the Endoplasmic Reticulum Envelop and differ from PINs (PIN1, PIN2, PIN3, PIN4, PIN7) involved in the intercellular polar auxin transport by having a shorter non-memebrane integrated loop in their protein structure, similar to ER located PINs (PIN5, PIN6 and PIN8).
Not much is known about the direction of auxin flow mediated by the PILS. However to aid display of gene products on the ER membrane, we added the direction of flow of auxin transport, based on the observation that they help in increasing the free auxin amount in the cytoplasm.
PIN family proteins that are mainly involved in the intercellular autin transport via the Auxin Polar Transport pathway mediated by the PIN proteins located on the plasmamembrane. However, the Arabidopsis PIN family members PIN5, PIN6 and PIN8 are known for their location on the endoplasmic reticulum membrane/envelope. PIN6 is also likely co-located with the nuclear membrane. According to Sawchuk MG et al. (2013) PIN5, PIN6 and PIN8 play roles in leaf vein patterning. PIN5 and PIN8 play an antagonistic role in regulating the intercellular auxin transport as well as in gametophyte (pollen) and sporophyte development. This pathway in rice was created to based on the homology to Arabidopsis genes. The gene homology predictions did not find the reciprocal best match to PIN6. PILS genes were added to the pathway based on their role in auxin homeostasis and ER envelope localization. The pathway also includes vacuolar memebrane localized WAT1 homolog that facilitates auxin efflux from vacuole to cytosol and regulates cell wall thickening. The ER localized PIN6 and PIN8 along with PINs localized in the plasmamemebrane that carryout polar auxin intercellular transport regulate leaf vein patterning.
Where:
  PILS homolog auxin transporter = any of PILS1 (Os09g0491740), PILS2 (Os08g0191000), PILS5 (Os07g0300200), PILS6a (Os01g0818000), PILS6b (Os05g0481900), PILS7a (Os09g0554300), PILS7b (Os09g0555100)
References, PMID: 22504182, 26193322, 22760640, 26051227, 23551385, 19506555, 25177324, 23437008

6. IAA transport from vacuolar lumen to cytoplasm: WAT1 mediated
IAA [plant-type vacuole lumen] => IAA [cytosol]
Catalysed by: WAT1 homolog auxin transporter [plant-type vacuole membrane], auxin transmembrane transporter activity
The event was curated using the known information about Arabidopsis PIN6
Where:
  WAT1 homolog auxin transporter = any of WAT1 homolog (Os08g0561500)
References, PMID: 23551385, 23437008

Participating genes (10): OS11G0122800, Os01g0818000, Os05g0481900, Os07g0300200, Os08g0191000, Os08g0561500, Os09g0491740, Os09g0554300, Os09g0555100, PIN8

These steps make up the pathway: Intracellular auxin transport
Plant Reactome R-OSA-8868949; GO: obsolete auxin homeostasis (GO:0010252)

Parent pathway: Auxin transport

PIN family proteins that are mainly involved in the intercellular autin transport via the Auxin Polar Transport pathway mediated by the PIN proteins located on the plasmamembrane. However, the Arabidopsis PIN family members PIN5, PIN6 and PIN8 are known for their location on the endoplasmic reticulum membrane/envelope. PIN6 is also likely co-located with the nuclear membrane. According to Sawchuk MG et al. (2013) PIN5, PIN6 and PIN8 play roles in leaf vein patterning. PIN5 and PIN8 play an antagonistic role in regulating the intercellular auxin transport as well as in gametophyte (pollen) and sporophyte development. This pathway in rice was created to based on the homology to Arabidopsis genes. The gene homology predictions did not find the reciprocal best match to PIN6. PILS genes were added to the pathway based on their role in auxin homeostasis and ER envelope localization. The pathway also includes vacuolar memebrane localized WAT1 homolog that facilitates auxin efflux from vacuole to cytosol and regulates cell wall thickening. The ER localized PIN6 and PIN8 along with PINs localized in the plasmamemebrane that carryout polar auxin intercellular transport regulate leaf vein patterning.
References, PMID: 22760640, 26051227, 23551385, 19506555, 25177324, 22978675, 24129639, 20935503, 23379388, 20497379